Type: protein
Organism: Homo sapiens

Curated causal relations that act on it:
1. NEDD4L (E3 ubiquitin-protein ligase NEDD4-like) destabilizes [this protein] by polyubiquitination.
  Evidence (PMID 18577513; Homo sapiens, HEK-293 cell): Our data indicate that Nedd4-2 binds to two family members, [this protein] and TTYH3, which contain consensus PY ((L/P)PXY) binding sites for HECT type E3 ubiquitin ligases, but not to TTYH1, which lacks this motif. Consistently, Nedd4-2 ubiquitinates both [this protein] and TTYH3. Importantly, we have shown that endogenous [this protein] and Nedd4-2 are binding partners and demonstrated that the [this protein] PY motif is essential for these interactions. We have also shown that Nedd4-2-mediated ubiquitination of [this protein] is a critical regulator of cell surface and total cellular levels of this protein.

Regulated entity: TTYH2
Identifier: Q9BSA4
Protein name: Protein tweety homolog 2